3'-hydroxy-N-methyl-(S)-coclaurine 4'-O-methyltransferase
KEGG ortholog K13386
EC: 2.1.1.116

Reactions catalysed
  S-Adenosyl-L-methionine + 3'-Hydroxy-N-methyl-(S)-coclaurine <=> S-Adenosyl-L-homocysteine + (S)-Reticuline + H+ (R03832)
  S-Adenosyl-L-methionine + (S)-6-O-Methylnorlaudanosoline <=> S-Adenosyl-L-homocysteine + (S)-Norreticuline (R05212)

Pathways
  Isoquinoline alkaloid biosynthesis (map00950)
  Metabolic pathways (map01100)
  Biosynthesis of secondary metabolites (map01110)

Modules
  Reticuline biosynthesis, dopamine + 4HPAA => (S)-reticuline (M00943)

Functional classification
  Enzymes > 2. Transferases > 2.1  Transferring one-carbon groups > 2.1.1  Methyltransferases > 2.1.1.116  3'-hydroxy-N-methyl-(S)-coclaurine 4'-O-methyltransferase

Cross-references
  GO: 0030784

References
  Morishige T et al. Molecular characterization of the S-adenosyl-L-methionine:3'-hydroxy-N-methylcoclaurine 4'-O-methyltransferase involved in isoquinoline alkaloid biosynthesis in Coptis japonica. J Biol Chem 275:23398-405 (2000) doi:10.1074/jbc.M002439200
